# Chrna9
Organism: Mus musculus

Ligands in cell-cell communication lists:
- Slurp1 (Secreted Ly-6/uPAR-related protein 1): listed by CellChatDB v2, LIANA mouse consensus; SLURP signalling; secreted signaling; KEGG: mmu04080
- Acetylcholine: listed by MEBOCOST; metabolite receptor
- Ach (made or released through Chat+Slc18a3): listed by NeuronChatDB; Neurotransmitter
- Celsr1 (Cadherin EGF LAG seven-pass G-type receptor 1): listed by NicheNet v1; predicted
- Slurp2 (Secreted Ly-6/uPAR domain-containing protein 2): listed by CellChatDB v2; SLURP signalling; secreted signaling; KEGG: mmu04080